GRIN2C
Organism: Homo sapiens
Identifier: Q14957
Protein name: Glutamate receptor ionotropic, NMDA 2C

Regulation collected from pathway and interaction resources:
1. IL16 (Pro-interleukin-16) acts on GRIN2C [CellTalkDB, Cellinker, EMBRACE, Fantom5, HPRD, Ramilowski2015, iTALK; PMID 10479680]
2. YWHAE (14-3-3 protein epsilon) activates GRIN2C [SIGNOR; PMID 19477150]
3. Signalling regulators without a cited paper, each acts on GRIN2C: AKT1 [iPTMnet]
4. ETV1 (ETS translocation variant 1) induces transcription of GRIN2C [ExTRI, NTNU.Curated; PMID 22586091]
5. NR5A1 (Steroidogenic factor 1) induces transcription of GRIN2C [ExTRI, NTNU.Curated; PMID 10336677]
6. NRF1 (Nuclear respiratory factor 1) induces transcription of GRIN2C [ExTRI, NTNU.Curated; PMID 19144849]
7. SP4 (Transcription factor Sp4) induces transcription of GRIN2C [ExTRI, NTNU.Curated; PMID 23871830]
8. Binding partners, no direction known: DLG3 [HINT, HPRD; PMID 11937501, 30126976]; DLG4 [DOMINO, HINT, HPRD, LMPID, Lit-BM-17, SPIKE; PMID 11937501, 7569905, 10336672]; ERBIN [HINT, InnateDB; PMID 11278603, 15123239]

Intercellular roles and location: cell surface, extracellular, intracellular, ion channel, peripheral, plasma membrane, receptor, transmembrane, transporter